Organism: Arabidopsis thaliana
Source: AraCyc 15.0

Steps:
1. 2 ATP + L-glutamine + hydrogencarbonate + H2O => 2 H+ + L-glutamate + 2 ADP + phosphate + carbamoyl phosphate (EC 6.3.5.5)
   enzyme: carbamoylphosphate synthase, encoded by AT1G29900.1 + AT3G27740.1; evidence: author statement, PMID 19555410
2. L-aspartate + carbamoyl phosphate => H+ + N-carbamoyl-L-aspartate + phosphate (EC 2.1.3.2)
   enzyme: aspartate carbamoyltransferase, encoded by AT3G20330.1; evidence: experimental, PMID 8041358
3. H+ + N-carbamoyl-L-aspartate => (S)-dihydroorotate + H2O (EC 3.5.2.3)
   enzyme: dihydroorotase, encoded by AT4G22930.1; evidence: computational, experimental, PMID 12369616
4. an electron-transfer quinone + (S)-dihydroorotate [in] => an electron-transfer quinol + orotate [in] (EC 1.3.5.2; location: inner membrane (sensu Gram-negative Bacteria))
   enzyme: dihydroorotate dehydrogenase (quinone), encoded by AT5G23300.1; evidence: computational
5. 5-phospho-α-D-ribose 1-diphosphate + orotate => orotidine 5'-phosphate + diphosphate (EC 2.4.2.10)
   enzyme: UMP synthase (orotate phosphoribosyltransferase), encoded by AT3G54470.1; evidence: experimental, PMID 8041358
6. H+ + orotidine 5'-phosphate => CO2 + UMP (EC 4.1.1.23)
   enzyme: UMP synthase (orotidine-5'-phosphate decarboxylase activity), encoded by AT3G54470.1; evidence: computational, experimental, PMID 8041358
7. ATP + UMP => ADP + UDP (EC 2.7.4.22, 2.7.4.14)
   enzyme: UMP kinase, encoded by AT3G10030.1, AT3G60961.1, AT3G60180.1, AT3G18680.2, AT4G25280.1; evidence: computational
   enzyme: UMP kinase, encoded by AT5G26667.1; inhibited by 5',5'''-diadenosine pentaphosphate (competitive); Km ATP 29.3 µM, UMP 152.9 µM; evidence: experimental, PMID 9576794, 9784243
8. UDP + ATP => UTP + ADP (EC 2.7.4.6)
   enzyme: nucleoside-diphosphate kinase, encoded by AT4G09320.1; evidence: computational
   enzyme: nucleoside-diphosphate kinase, encoded by AT5G63310.1; evidence: experimental, PMID 15465053, 15561724, 12506203, 15927941
9. ATP + UTP + L-glutamine + H2O => 2 H+ + ADP + phosphate + CTP + L-glutamate (EC 6.3.4.2)
   enzyme: CTP synthase, encoded by AT2G34890.1, AT4G20320.1, AT1G30820.1, AT3G12670.1, AT4G02120.2; evidence: computational

Genes (23): CARB, CARA, PYRB, PYR4, PYRD, AT3G54470, AT3G10030, AT3G60961, AT3G60180, PYR6, AT3G18680, AT4G25280, NDPK1, NDPK2, AT2G34890, AT4G20320, AT1G30820, emb2742, AT4G02120, AT4G23900, AT1G17410, AT4G23895, NDPK3

This is the pathway superpathway of pyrimidine ribonucleotides de novo biosynthesis

Identifier: PWY0-162
Synonyms: pyrimidine biosynthesis
Pathway class: Pyrimidine Ribonucleotide De Novo Biosynthesis
Part of: superpathway of pyrimidine deoxyribonucleotides de novo biosynthesis
Sub-pathways: UTP and CTP de novo biosynthesis; UMP biosynthesis I
Linked pathways: L-glutamine -> L-glutamine biosynthesis I; L-aspartate -> L-aspartate biosynthesis; CTP -> UTP and CTP dephosphorylation I -> pyrimidine deoxyribonucleotides de novo biosynthesis I; 5-phospho-α-D-ribose 1-diphosphate -> PRPP Biosynthesis
Evidence: experimental
References: PMID 16669783

Summary:
General Background

Pyrimidine and purine nucleoside triphosphates are the activated precursors of DNA and RNA. The pyrimidine deoxyribonucleoside triphosphates dCTP and dTTP are incorporated into DNA while the ribonucleoside triphosphates CTP and UTP are incorporated into RNA. In addition, their diphosphates form activated derivatives of other molecules, such as UDP-α-D-glucose, CMP-3-deoxy-β-D-manno-octulosonate and dTDP-α-D-fucopyranose, for use in biosynthesis of polysaccharides, glycoproteins and phospholipids [PMID 9576794, 12369616, 16024685, 16669783].

In addition to de novo biosynthesis, salvage pathways reutilize exogenous free bases and nucleosides and some of the resulting pyrimidine nucleotides can enter the de novo biosynthesis pathways (see pyrimidine ribonucleosides salvage I, pyrimidine nucleobases salvage I and pyrimidine deoxyribonucleosides salvage). The de novo biosynthetic pathways consume relatively large amounts of high energy phosphate and reducing power, and thus organisms prefer to use salvage pathways when possible. However, the de novo biosynthetic pathways are necessary when exogenous precursors are limiting. In order to conserve resources, the de novo pathways are regulated both by allosteric enzymes and at the gene expression level. These essential, evolutionarily conserved biosynthetic and salvage pathways are found in both prokaryotes and eukaryotes.

The pyrimidine nucleotide de novo biosynthetic pathway derives in part from the central metabolic precursors oxaloacetate and D-ribose 5-phosphate. L-aspartate, a precursor of pyrimidine ribonucleotides, is derived from oxaloacetate, which is generated in the TCA cycle.

About This Pathway

The de novo biosynthesis of UMP appears to be one of the most ancient biochemical pathways as it is evolutionary conserved in all species. The pathway converts hydrogencarbonate, L-glutamine, L-aspartate and 5-phospho-α-D-ribose 1-diphosphate (PRPP) to UMP (UMP), a pyrimidine nucleotide that can be subsequently converted to all other pyrimidine nucleotides.

The enzyme UMP kinase catalyzes the phosphorylation of UMP to form UDP. The eukaryotic enzyme also catalyzes the phosphorylation of CMP to CDP, and was thus named UMP/CMP kinase [PMID 15604701].

The penultimate enzyme in this pathway, nucleoside diphosphate kinase (NDK), catalyzes a reaction in which the terminal phosphate of a nucleoside triphosphate is transferred to a nucleoside diphosphate - in this case, the transfer of a phosphate from the purine ATP to the pyrimidine UDP, forming UTP. The enzyme has a broad substrate specificity, and is involved in the biosynthesis of several nucleoside-triphosphates, including formation of CTP from CDP.

Interconversion between thymidine and cytidine nucleotides is possible only at the level of nucleoside triphosphates, by the glutamine (or ammonia)-dependent enzyme CTP synthase.
